Regulation of upregulated miRNAs on the downregulated mRNAs in antigen processing and presentation pathway and p53 signaling pathway
A Systems Biology Approach to Characterize Biomarkers for Blood Stasis Syndrome of Unstable Angina Patients by Integrating MicroRNA and Messenger RNA Expression Profiling. Jie Wang, et al. Evid Based Complement Alternat Med. 2013;2013:510208. PMC3666437, Figure 5

The regulation of upregulated miRNAs on the downregulated mRNAs in antigen processing and presentation pathway and p53 signaling pathway. Upregulated miRNAs were depicted in red and downregulated mRNAs were depicted in green on the maps.

Possible Homo sapiens genes, matched automatically to the figure's text: IFNG, TNF, CALR, B2M, CANX, MIR625, CTSB, CD4, CDK6, CDK4, REST, ATR, MYC, BCR, NOVA1, PIGS, PERP, MTOR, MIR150
